LRP5: pathway-derived functional interactions
Reactome functional interaction network. Organism: Homo sapiens.

LRP5 acts on [activation, same complex, shared input] CTNNB1.
LRP5 acts on [activation] AMER1, APC, CSNK1A1.
LRP5 is acted on by [catalysis] APH1B, CSNK1G2, MMP14, MMP15, NCSTN, PSEN1, PSEN2, PSENEN.
LRP5 is functionally linked, without direction, to [same complex, same reaction, shared input] AXIN1.
LRP5 is functionally linked, without direction, to [same complex, same reaction] GSK3B.
LRP5 is functionally linked, without direction, to [same complex, shared input] CDH2, CTNNA1, CTNND1, DKK1, FZD1, FZD10, FZD2, FZD3, FZD4, FZD5, FZD6, FZD7, FZD8, FZD9, WNT1, WNT10A, WNT10B, WNT11, WNT16, WNT2, WNT2B, WNT3, WNT3A, WNT4, WNT5A, WNT5B, WNT6, WNT7A, WNT7B, WNT8A, WNT8B, WNT9A, WNT9B.
LRP5 is functionally linked, without direction, to [same complex] DVL1, DVL2, DVL3.
LRP5 is functionally linked, without direction, to [shared input] KREMEN2, ROR2.